LPP1 (SGD:S000002911)
GO-CAM causal activity model. Organism: Saccharomyces cerevisiae S288C.

Annotated activities:
- LPP1 acts in phospholipid metabolic process [PMID 10329682]
- LPP1 has phosphatidate phosphatase activity [PMID 10685032]
Other statements:
- LPP1 (located in membrane) [PMID 10685032]